A drug group

[Class]
  Neuropsychiatric agent
  DG01568  MAO inhibitor
  DG01519  Non-selective monoamine oxidase inhibitor

This drug group is Phenelzine.
KEGG drug group DG00948

[Members]
  D08349  Phenelzine (BAN)
  D00505  Phenelzine sulfate (USP)  <US>

[Comment]
  ATC code: N06AF03
